SynGO synapse annotation of Pak1
GO-CAM causal activity model. Organism: Mus musculus.
Rationale: Postsynaptic PAK1 stimulates presynaptic GABA release by inhibiting negative feedback of endocannabinoids. Fig1: PAK1 null has impaired E/I balance (Fig1C), mainly through impaired IPSC input on CA1 pyramidal neurons, which is also mimicked by PAK1 inhibitor or microdialysis of inhibiting peptide in the pyramidal neuron (post synaptic 1F). Fig 2 and 3 show that mIPSC frequency is impaired in the PAK1 null or PAK inhibitor, amplitude is normal. mEPSCs are also normal, indicating that presynaptic GABA release is selectively impaired. This is verified in Fig4G that shows a GABA puff on cultured PAK1 null neurons gives a normal postsynaptic response. Fig 6 shows that blocking postsynaptic PAK1 by KO, inhibitor or peptide these all enhance CB1 antagonist effect, indicating enhanced endocannabinoid signalling in absence of postsynaptic PAK1 leads to a reduction of presynaptic GABA release. This enhancement of the CB1 antagonist is phenocopied by COX-2 inhibition in WT cells, and no further enhancement is observed in the PAK1 null (Fig8B) indicating that PAK1 inhibits retrograde endocannabinoid signalling through COX-2. In line with this, less COX-2 is observed in synapses of PAK1 null mice (Fig7K, 9M).. Experimental description: M&M: "All the mice used in this study were PAK1 KO (Pak1-/-) offspring and their wild type littermaze (Pak1+/+) derived PAK1 heterozygous (Pak1+/-) breeders to minimize the effect of genetic or environmental factors."

Annotated activities:
1. activity of Pak1 [cell fractionation, cell-based assay, confocal microscopy, knockout, patch-clamp recording, pharmacological assay, qualitative western immunoblotting: PMID 27296803]
   part of: regulation of trans-synaptic signaling by endocannabinoid, modulating synaptic transmission (occurs in GABA-ergic synapse (part of hippocampal formation)) [PMID 27296803]

Gene products: Pak1